Participants:
- 4,4-dihydroxy-all-trans-beta-carotene [4,4-dihydroxy-all-trans-β-carotene]: CHEBI:140678; formula C40H56O2, charge 0; SMILES CC1=C(/C=C/C(C)=C/C=C/C(C)=C/C=C/C=C(C)/C=C/C=C(C)/C=C/C2=C(C)C(O)(O)CCC2(C)C)C(C)(C)CCC1
- echinenone: CHEBI:4746; formula C40H54O, charge 0; SMILES CC1=C(/C=C/C(C)=C/C=C/C(C)=C/C=C/C=C(C)/C=C/C=C(C)/C=C/C2=C(C)C(=O)CCC2(C)C)C(C)(C)CCC1
- H2O [water]: CHEBI:15377; formula H2O, charge 0; SMILES O
Reaction SMILES (left to right): CC1=C(/C=C/C(C)=C/C=C/C(C)=C/C=C/C=C(C)/C=C/C=C(C)/C=C/C2=C(C)C(O)(O)CCC2(C)C)C(C)(C)CCC1>>CC1=C(/C=C/C(C)=C/C=C/C(C)=C/C=C/C=C(C)/C=C/C=C(C)/C=C/C2=C(C)C(=O)CCC2(C)C)C(C)(C)CCC1.[H]O[H]
Status: approved, chemically balanced.

Literature: PMID:15659105

These participants make up RHEA:56732: 4,4-dihydroxy-all-trans-beta-carotene = echinenone + H2O
Cross-references: MetaCyc RXN-18958
Comment: RHEA:56732 part of RHEA:55660
